Left side:
- ethanol: CHEBI:16236; formula C2H6O, charge 0; SMILES CCO
- benzoyl-CoA [benzoyl-CoA(4−)]: CHEBI:57369; formula C28H36N7O17P3S, charge -4; SMILES CC(C)(COP(=O)([O-])OP(=O)([O-])OC[C@H]1O[C@@H](n2cnc3c(N)ncnc32)[C@H](O)[C@@H]1OP(=O)([O-])[O-])[C@@H](O)C(=O)NCCC(=O)NCCSC(=O)c1ccccc1
Right side:
- benzyl acetate: CHEBI:52051; formula C9H10O2, charge 0; SMILES CC(=O)OCc1ccccc1
- CoA [coenzyme A(4−)]: CHEBI:57287; formula C21H32N7O16P3S, charge -4; SMILES CC(C)(COP(=O)([O-])OP(=O)([O-])OC[C@H]1O[C@@H](n2cnc3c(N)ncnc32)[C@H](O)[C@@H]1OP(=O)([O-])[O-])[C@@H](O)C(=O)NCCC(=O)NCCS
Reaction SMILES (left to right): CCO.CC(C)(COP(=O)([O-])OP(=O)([O-])OC[C@H]1O[C@@H](N2C=NC3=C2N=CN=C3N)[C@H](O)[C@@H]1OP(=O)([O-])[O-])[C@@H](O)C(=O)NCCC(=O)NCCSC(=O)C1=CC=CC=C1>>CC(=O)OCC1=CC=CC=C1.CC(C)(COP(=O)([O-])OP(=O)([O-])OC[C@H]1O[C@@H](N2C=NC3=C2N=CN=C3N)[C@H](O)[C@@H]1OP(=O)([O-])[O-])[C@@H](O)C(=O)NCCC(=O)NCCS
Status: approved, chemically balanced.

Literature: PMID:15286288

These participants make up RHEA:65124: ethanol + benzoyl-CoA = benzyl acetate + CoA
